A compound

Reactions:
* this compound + H2O <=> Prokaryotic ubiquitin-like protein + Ammonia (R11209, EC 3.5.1.119)

Name of this compound: [Prokaryotic ubiquitin-like protein]-L-glutamine
KEGG compound C21179
